Reaction class: P1a-P1b:S0+*-*+O1c:O1c+O2b+O2b-O1c+O2b+O2b
KEGG reaction class RC02004 (atom-type changes at the reaction centre, the different atoms and the matched atoms)

Substrate-product pairs
* Diethylthiophosphoric acid / Diethylphosphoric acid

Reactions
* Diethylthiophosphoric acid + H2O <=> Diethylphosphoric acid + Hydrogen sulfide (R05486)

Pathways
* Aminobenzoate degradation (rn00627)
